MBD1 (methyl-CpG binding domain protein 1)
Homo sapiens, CollecTRI

Content: signed transcription factor to target gene interactions collected from curated and text-mined resources

Repressed targets (5):
- ALOX5 (arachidonate 5-lipoxygenase): ExTRI, SIGNOR, TRRUST; PMID 19781662
- SNRPN (small nuclear ribonucleoprotein polypeptide N): GEREDB; PMID 10454587
- MGMT (O-6-methylguanine-DNA methyltransferase): ExTRI, SIGNOR, TRRUST; PMID 15657354
- IRF8 (interferon regulatory factor 8): ExTRI, TRRUST; PMID 19074829
- SETDB1 (SET domain bifurcated histone lysine methyltransferase 1): ExTRI, TRRUST; PMID 15327775, 15691849, 17066076

Targets with no sign in the literature, counted as activated by default (13):
- ABCB1 (ATP binding cassette subfamily B member 1): ExTRI, TRRUST; PMID 17667922
- ACTB (actin beta): ExTRI; PMID 12101420
- AURKB (aurora kinase B): ExTRI; PMID 18708766
- CCL2 (C-C motif chemokine ligand 2): ExTRI; PMID 12665582, 15691849
- CDH1 (cadherin 1): ExTRI; PMID 23331011
- FGF2 (fibroblast growth factor 2): ExTRI; PMID 10187827, 18689796
- HTR2C (5-hydroxytryptamine receptor 2C): ExTRI; PMID 18385101
- IFNG (interferon gamma): ExTRI; PMID 19074829
- IGF2 (insulin like growth factor 2): ExTRI, TRRUST; PMID 19666599
- MAGEA12 (MAGE family member A12): ExTRI; PMID 17634428
- MBD1 (methyl-CpG binding domain protein 1): ExTRI; PMID 16696318
- MBD4 (methyl-CpG binding domain 4, DNA glycosylase): ExTRI; PMID 12101420, 20886097
- NDRG1 (N-myc downstream regulated 1): ExTRI; PMID 19781662
